Organism: Saccharomyces cerevisiae (strain ATCC 204508 / S288c) (Baker's yeast)

Sub-pathway: S-adenosylmethioninamine from S-adenosyl-L-methionine
Step 1 of 1: S-adenosylmethionine decarboxylase proenzyme, gene SPE2 (YOL052C), UniProt P21182, EC 4.1.1.50
  S-adenosyl-L-methionine + H(+) => S-adenosyl 3-(methylsulfanyl)propylamine + CO2 [RHEA:15981] PMID:2266128
  Cofactors: pyruvate
  Function: Catalyzes the decarboxylation of S-adenosylmethionine, a key step in the biosynthetic pathway for spermidine and spermine. It is essential for normal growth, sporulation, and maintenance of ds-RNA virus.
  Evidence for the pathway: curator inference (PMID:2266128)

Pathway: S-adenosylmethioninamine biosynthesis (amine and polyamine biosynthesis) in Saccharomyces cerevisiae (strain ATCC 204508 / S288c) (Baker's yeast).
